Pathway: phenylpropanoid biosynthesis
Organism: Acorus calamus (Sweet flag)

Class: Aromatic compound metabolism

Member: Resveratrol 4'-O-methyltransferase, gene OMT1, UniProt A0A5A4PXL6, EC 2.1.1.399, 2.1.1.279
  trans-resveratrol + S-adenosyl-L-methionine => 4'-O-methyl-trans-resveratrol + S-adenosyl-L-homocysteine + H(+) [RHEA:82187] PMID:30471982
  isorhapontigenin + S-adenosyl-L-methionine => 4'-O-methylisorhapontigenin + S-adenosyl-L-homocysteine + H(+) [RHEA:82215] PMID:30471982
  piceatannol + S-adenosyl-L-methionine => rhapontigenin + S-adenosyl-L-homocysteine + H(+) [RHEA:82191] PMID:30471982
  (E)-anol + S-adenosyl-L-methionine => (E)-anethole + S-adenosyl-L-homocysteine + H(+) [RHEA:36247] PMID:30471982
  (2S)-naringenin + S-adenosyl-L-methionine => (2S)-naringenin 4'-methyl ether + S-adenosyl-L-homocysteine + H(+) [RHEA:73287] PMID:30471982
  Function: O-methyltransferase involved in the biosynthesis of polyphenol stilbenes natural products (e.g. resveratrol derivatives), biologically active compounds in plant defense used for the prevention of cardiovascular disease (PubMed:30471982). Catalyzes the methylation of stilbenes with non-methylated phloroglucinol rings such as trans-resveratrol, isorhapontigenin and piceatannol, to produce 4'-O-methyl-trans-resveratrol, 4'-O-methylisorhapontigenin and rhapontigenin, respectively (PubMed:30471982). Also active on naringenin, anol, oxyresveratrol and pinostilbene (PubMed:30471982). Slight activity observed with isoeugenol, chavicol, eugenol, p-coumaric acid and caffeic acid (PubMed:30471982). No activity toward pterostilbene, pinosylvin, olivetol, orcinol and resorcinol (PubMed:30471982).
  Evidence for the pathway: experimental (PMID:30471982)
